Reaction catalysed:
- D-glyceraldehyde 3-phosphate + NADP(+) + H2O = (2R)-3-phosphoglycerate + NADPH + 2 H(+)
Rhea reactions: D-glyceraldehyde 3-phosphate + NADP(+) + H2O = (2R)-3-phosphoglycerate + NADPH + 2 H(+) (RHEA:14669)

Swiss-Prot proteins (9 in 9 organisms):
- Apium graveolens (Celery): Q9SNX8
- Arabidopsis thaliana (Mouse-ear cress): ALDH11A3 (Q1WIQ6)
- Nicotiana plumbaginifolia (Leadwort-leaved tobacco) (Tex-Mex tobacco): GAPN (P93338)
- Pisum sativum (Garden pea) (Lathyrus oleraceus): GAPN (P81406)
- Scenedesmus vacuolatus (Green alga) (Coelastrella vacuolata): GapN (Q8VXQ7)
- Streptococcus equinus (Streptococcus bovis): gapN (Q3C1A6)
- Streptococcus mutans serotype c (strain ATCC 700610 / UA159): gapN (Q59931)
- Triticum aestivum (Wheat): GAPN (Q8LK61)
- Zea mays (Maize): GPN1 (Q43272)

This is EC 1.2.1.9, glyceraldehyde-3-phosphate dehydrogenase (NADP(+)).
Other names: triosephosphate dehydrogenase
Class: Oxidoreductases (EC 1.-.-.-) > Acting on the aldehyde or oxo group of donors (EC 1.2.-.-) > With NAD(+) or NADP(+) as acceptor (EC 1.2.1.-)
